A KEGG ortholog group

[Functional classification]
KEGG Orthology (KO) > Not Included in Pathway or Brite > Unclassified: metabolism > Enzymes with EC numbers
Enzymes > 1. Oxidoreductases > 1.14  Acting on paired donors, with incorporation or reduction of molecular oxygen > 1.14.13  With NADH or NADPH as one donor, and incorporation of one atom of oxygen into the other donor > 1.14.13.238  dimethylamine monooxygenase

The ortholog described above: dimethylamine monooxygenase subunit B
KEGG ortholog K22343
Symbol: dmmB
EC: 1.14.13.238

[Cross-references]
COG: COG1018

[References]
Lidbury I et al. Identification of dimethylamine monooxygenase in marine bacteria reveals a metabolic bottleneck in the methylated amine degradation pathway. ISME J 11:1592-1601 (2017) doi:10.1038/ismej.2017.31
